EC 4.2.3.24: amorpha-4,11-diene synthase (BRENDA) (part 2 of 2)
Reaction: (2E,6E)-farnesyl diphosphate = amorpha-4,11-diene + diphosphate

Subunits:
- x * 61000, SDS-PAGE of recombinant protein with His6-tag; Artemisia annua [Kim 2006]
- x * 63900, calculated; Artemisia annua [Mercke 2000, Wallaart 2001]
- x * 63900, calculated, x * 63500, SDS-PAGE; Artemisia annua [Chang 2000]
- x * 65000, SDS-PAGE, recombinant enzyme with His-tag; Artemisia annua [Picaud 2005]
- x 62200, calculated; Artemisia annua [Alam 3963]

Molecular weight:
- 56000 Da (gel filtration); Artemisia annua [Bouwmeester 1999]
- 61000 Da (x * 61000, SDS-PAGE of recombinant protein with His6-tag); Artemisia annua [Kim 2006]
- 63500 Da (x * 63900, calculated, x * 63500, SDS-PAGE); Artemisia annua [Chang 2000]
- 63900 Da (x * 63900, calculated); Artemisia annua [Mercke 2000, Wallaart 2001]
- 63900 Da (x * 63900, calculated, x * 63500, SDS-PAGE); Artemisia annua [Chang 2000]
- 65000 Da (x * 65000, SDS-PAGE, recombinant enzyme with His-tag); Artemisia annua [Picaud 2005]
- 69300 Da (detemined by SDS-PAGE, recombinant protein extended with 17 amino acids after fusion to the His-tag); Artemisia annua [Li 2006]

pH optimum:
- 6.5; Artemisia annua [Picaud 2005]
- 6.5 (activity assay); Artemisia annua [Picaud 2007]
- 6.5-7 (broad); Artemisia annua [Bouwmeester 1999]
- 7 (activity assay); Artemisia annua [Li 2006]
- 7.5-9 (broad); Artemisia annua [Mercke 2000]

pH range:
- 6.5-7; Artemisia annua [Li 2006]
- 7.5 (pH-minimum, increasing enzyme activity with increasing pH above 7.5); Artemisia annua [Picaud 2005]

Temperature optimum:
- 30 °C (activity assay); Artemisia annua [Picaud 2007]
- 37 °C (activity assay); Artemisia annua [Li 2006]

pI:
- 5.3 (calculated); Artemisia annua [Alam 3963]
- 5.59 (calculated); Artemisia annua [Chang 2000]
- 5.66 (calculated); Artemisia annua [Wallaart 2001]

Crystal structure:
- 3D-modeling of structure. Predicted model shows that the putative ADS3963 protein contains 72% of alpha-helices, 23% beta-turns and 26% of random coils. Based on docking studies with substrate farnesyl diphosphate, the stretches Ala321-Ala324-Lys-398, Ala234-Val237-Phe283-Thr286-Tyr-287, Ser94-Met95-Trp141-Trp430-Asn434, Ser94-Arg96-Glu104-Leu107-Lys142-Lys431, Lys137-Arg143-Ile147-Ala150-Gln151-Leu478 and Ser218-Gly219-Tyr224-Arg228-Cys352-Met356-Aln450 may constitute to substrate binding; Artemisia annua [Alam 3963]

Cloning:
- Escherichia coli DH10B is used for cloning and strain DH1 is used for expression, developing and optimizing of a simple cloning system for expression of the amorphadiene biosynthetic pathway. The pathway genes are originally constructed by assembly of the operons onto three different plasmids, each with a different copy number and Escherichia coli promoter. Escherichia coli DH1 harboring pAM45MevT and pADS exhibits a significant increase in amorphadiene production (21 mg/l at 75 h), which is 3fold higher than the original base-strain DH1 pMevTpMBISpADS. To increase ADS expression, transforming of DH1pAM92 with pADS is done, resulting in a combined ADS gene dosage of 30-45 copies/cell. The strain exhibits an increase in amorphadiene production over DH1pAM92, but still does not approach the peak titers obtained with DH1pAM45pADS; Artemisia annua [Anthony 2008]
- expressed in Escherichia coli BL21(DE3) cells; Artemisia annua [Fang 2017, Abdallah 2018]
- expressed in Escherichia coli BL21-CodonPlus (DE3)-RIL cells; Artemisia annua [Muangphrom 2016]
- expressed in Escherichia coli Rosetta(DE3) cells; Artemisia annua [Li 2016]
- expression in Escherichia coli; Artemisia annua [Pu 2013]
- expression in Escherichia coli with His-tag; Artemisia annua [Picaud 2005]
- expression of a synthetic Artemesia annua amorphadiene synthase gene under control of a strong constitutive promoter ((p)gpdA) in Aspergillus nidulans yields altered product distribution. The transformants produces only small amounts of amorphadiene, but much larger amounts of similar sesquiterpenes normally produced as minor by-products in plants. Expression of ADS in Escherichia coli produces almost exclusively amorpha-4,11-diene. The host environment can greatly impact the terpenes produced from terpene synthases.; Artemisia annua [Lubertozzi 2008]
- into the pET28 vector for expression in Escherichia coli BL21DE3, BL21DE3 Tuner, BL21DE3 pLysS and BL21DE3 pLysS Tuner cells using different inducing agents; Artemisia annua [Picaud 2007]
- into the pET30a+ vector for expression in Escherichia coli; Artemisia annua [Li 2006]
- into the pYeDP60 vector for expression in Saccharomyces cerevisiae, and, in addition, introduced into the yeast genome by homologous recombination; Artemisia annua [Lindahl 2006]
- The ADS gene is mutated to the yeast-conform variant ADSm (based on the original DNA sequence of the wild-type gene, the plant gene codons are modified to Saccharomyces cerevisiae preferred with the intact protein primary structure, production in a transformed yeast.) The 8 low-usage codons, AGG (Arg), CGA (Arg), CGG (Arg), CGC (Arg), CCG (Pro), CTC (Leu), GCG (Ala) and ACG (Thr) in ADSm gene are changed with bias codons in Saccharomyces cerevisiae. The synonymous codons of 5 amino acids are changed into one preferred codon in ADSm gene, such as Gln (CAA), Glu (GAA), Cys (TGT), Arg (AGA) and Gly (GGT), which can improve the abundance of cognate tRNA when translated. Three genes, encoding the FPP synthase, HMG-CoA reductase and ADS, are plasmid-transformed together.; Artemisia annua [Jiang-Qiang 2009]
- the open reading frame of amorpha-4,11-diene synthase is fused to the green fluorescent proten reporter gene for introducing into the Arabidopsis protoplasts; Artemisia annua [Kim 2008]

Purification:
- His MultiTrap column chromatography; Artemisia annua [Abdallah 2018]
- Ni-NTA column chromatography; Artemisia annua [Fang 2017, Li 2016]
- partial; Artemisia annua [Bouwmeester 1999]
- purified by immobilized metal affinity chromatography on a column loaded with Co2+; Artemisia annua [Picaud 2007]
- purified by immobilized metal affinity chromatography on a column loaded with Ni2+; Artemisia annua [Li 2006]
- recombinant enzyme with his-tag; Artemisia annua [Picaud 2005]

Renaturation:
- protein is recovered from the inclusion body fraction; Artemisia annua [Picaud 2007]

Application:
- agriculture (growth of self-pollinated F2 plants under optimized growth conditions, consisting of long day, i.e. 16 h of light, and short day, i.e.9 h of light exposures in a phytotron. The leaves on the main stems exhibit obvious morphological changes, from indented single leaves to odd, pinnately compound leaves. Leaves and flowers form glandular and T-shaped trichomes on their surfaces. The glandular trichome densities increased from the bottom to the top leaves. Leaves, flowers, and young seedlings of F2 plants produce artemisinin. In leaves, the levels of artemisinin increases from the bottom to the top of the plants, showing a positive correlation to the density increase of glandular trichomes. Progeny of self-pollinated plants express the amorpha-4, 11-diene synthase and cytochrome P450 monooxygenase 71 AV1 genes); Artemisia annua [Alejos-Gonzalez 2011]
- agriculture (overexpression of HMG-Co A reductase gene from Catharanthus roseus G. Don and amorpha-4,11-diene synthase gene from Artemisia annua in Artemisia annua L. plants to study their effects on artemisinin yields. The artemisinin contents are up to 7.7fold increased in the transgenics); Artemisia annua [Alam 2011]
- drug development (amorpha-4,11-diene is a precursor of artemisinin, an endoperoxide sesquiterpene lactone produced in plant Artemisia annua L., one of the most important agents in the treatment of malaria, particularly in the form of artemisinin-based combination therapies); Artemisia annua [Jiang-Qiang 2009]
- drug development (amorpha-4,11-diene is an anti-malarial drug precursor); Artemisia annua [Anthony 2008]
- medicine (amorpha-4,11-diene is a presursor of artemisinin, artemisinin and derivates are used for the treatment of malaria); Artemisia annua [Lindahl 2006, Li 2006, Kim 2008]
- pharmacology (amorpha-4,11-diene is a precursor of artemisinin, an important agent in the treatment of malaria, produced via oxidation); Artemisia annua [Lubertozzi 2008]
- synthesis (expression of enzyme plus mevalonate isoprenoid pathway genes from Saccharomyces cerevisiae in Escherichia coli results in synthesis of amorpha-4,11-diene up to 0.024 mg caryophyllene per ml); Artemisia annua [Martin 2003]
- synthesis (production of amorpha-4,11-diene, expression in Nicotiana tabacum gives 0.2 to 1.7 ng per g fresh weight); Artemisia annua [Wallaart 2001]

Names used:
- ADS; Artemisia annua [Kim 2006, Lindahl 2006, Li 2006, Kim 2008, Picaud 2007, Jiang-Qiang 2009, Lubertozzi 2008, Anthony 2008, Muangphrom 2016, Chen 2017, Fang 2017, Li 2016, Eslami 2017, Abdallah 2016, Abdallah 2018]
- ADS1; Artemisia annua [Li 2006]
- ADS3963; Artemisia annua [Alam 3963]
- amorpha-4,11-diene synthase; Artemisia annua [Lindahl 2006, Li 2006, Kim 2008, Picaud 2007, Jiang-Qiang 2009, Lubertozzi 2008, Olsson 2009, Ma 2009, Pu 2009]
- amorphadiene synthase; Artemisia annua [Lubertozzi 2008, Anthony 2008, Li 2016, Eslami 2017, Abdallah 2016]
- AMS; Artemisia annua [Catania 2018]

References:
[Mercke 2000] Mercke, P.; Bengtsson, M.; Bouwmeester, H.J.; Posthumus, M.A.; Brodelius, P.E. Molecular cloning, expression, and characterization of amorpha-4,11-diene synthase, a key enzyme of artemisinin biosynthesis in Artemisia annua L. (2000), Arch. Biochem. Biophys., 381, 173-180.
[Chang 2000] Chang, Y.J.; Song, S.H.; Park, S.H.; Kim, S.U. Amorpha-4,11-diene synthase of Artemisia annua: cDNA isolation and bacterial expression of a terpene synthase involved in artemisinin biosynthesis (2000), Arch. Biochem. Biophys., 383, 178-184.
[Picaud 2005] Picaud, S.; Olofsson, L.; Brodelius, M.; Brodelius, P.E. Expression, purification, and characterization of recombinant amorpha-4,11-diene synthase from Artemisia annua L (2005), Arch. Biochem. Biophys., 436, 215-226.
[Kim 2006] Kim, S.H.; Heo, K.; Chang, Y.J.; Park, S.H.; Rhee, S.K.; Kim, S.U. Cyclization mechanism of amorpha-4,11-diene synthase, a key enzyme in artemisinin biosynthesis (2006), J. Nat. Prod., 69, 758-762.
[Martin 2003] Martin, V.J.; Pitera, D.J.; Withers, S.T.; Newman, J.D.; Keasling, J.D. Engineering a mevalonate pathway in Escherichia coli for production of terpenoids (2003), Nat. Biotechnol., 21, 796-802.
[Bouwmeester 1999] Bouwmeester, H.J.; Wallaart, T.E.; Janssen, M.H.A.; Van Loo, B.; Jansen, B.J.M.; Posthumus, M.A.; Schmidt, C.O.; De Kraker, J.W.; Konig, W.A.; Franssen, M.C.R. Amorpha-4,11-diene synthase catalyzes the first probable step in artemisinin biosynthesis (1999), Phytochemistry, 52, 843-854.
[Wallaart 2001] Wallaart, T.E.; Bouwmeester, H.J.; Hille, J.; Poppinga, L.; Maijers, N.C.A. Amorpha-4,11-diene synthase: cloning and functional expression of a key enzyme in the biosynthetic pathway of the novel antimalarial drug artemisinin (2001), Planta, 212, 460-465.
[Lindahl 2006] Lindahl, A.L.; Olsson, M.E.; Mercke, P.; Tollbom, O.; Schelin, J.; Brodelius, M.; Brodelius, P.E. Production of the artemisinin precursor amorpha-4,11-diene by engineered Saccharomyces cerevisiae (2006), Biotechnol. Lett., 28, 571-580.
[Li 2006] Li, Z.; Liu, Y.; Liu, B.; Wang, H.; Ye, H.; Li, G. Cloning, E. coli expression and molecular analysis of amorpha-4,11-diene synthase from a high-yield strain of Artemisia annua L (2006), J. Integr. Plant Biol., 48, 1486-1492.
[Kim 2008] Kim, S.H.; Chang, Y.J.; Kim, S.U. Tissue specificity and developmental pattern of amorpha-4,11-diene synthase (ADS) proved by ADS promoter-driven GUS expression in the heterologous plant, Arabidopsis thaliana (2008), Planta Med., 74, 188-193.
[Picaud 2007] Picaud, S.; Olsson, M.E.; Brodelius, P.E. Improved conditions for production of recombinant plant sesquiterpene synthases in Escherichia coli (2007), Protein Expr. Purif., 51, 71-79.
[Jiang-Qiang 2009] Jiang-Qiang, K.; Wei, W.; Li-Na, W.; Xiao-Dong, Z.; Ke-Di, C.; Ping, Z. The improvement of amorpha-4,11-diene production by a yeast-conform variant (2009), J. Appl. Microbiol., 106, 941-951.
[Lubertozzi 2008] Lubertozzi, D.; Keasling, J.D. Expression of a synthetic Artemesia annua amorphadiene synthase in Aspergillus nidulans yields altered product distribution (2008), J. Ind. Microbiol. Biotechnol., 35, 1191-1198.
[Anthony 2008] Anthony, J.R.; Anthony, L.C.; Nowroozi, F.; Kwon, G.; Newman, J.D.; Keasling, J.D. Optimization of the mevalonate-based isoprenoid biosynthetic pathway in Escherichia coli for production of the anti-malarial drug precursor amorpha-4,11-diene (2008), Metab. Eng., 11, 13-19.
[Olsson 2009] Olsson, M.E.; Olofsson, L.M.; Lindahl, A.L.; Lundgren, A.; Brodelius, M.; Brodelius, P.E. Localization of enzymes of artemisinin biosynthesis to the apical cells of glandular secretory trichomes of Artemisia annua L (2009), Phytochemistry, 70, 1123-1128.
[Ma 2009] Ma, D.; Pu, G.; Lei, C.; Ma, L.; Wang, H.; Guo, Y.; Chen, J.; Du, Z.; Wang, H.; Li, G.; Ye, H.; Liu, B. Isolation and characterization of AaWRKY1, an Artemisia annua transcription factor that regulates the amorpha-4,11-diene synthase gene, a key gene of artemisinin biosynthesis (2009), Plant Cell Physiol., 50, 2146-2161.
[Pu 2009] Pu, G.B.; Ma, D.M.; Chen, J.L.; Ma, L.Q.; Wang, H.; Li, G.F.; Ye, H.C.; Liu, B.Y. Salicylic acid activates artemisinin biosynthesis in Artemisia annua L (2009), Plant Cell Rep., 28, 1127-1135.
[Alam 3963] Alam, P.; Kiran, U.; Ahmad, M.M.; Kamaluddin, M.M.; Khan, M.A.; Jhanwar, S.; Abdin, M. Isolation, characterization and structural studies of amorpha - 4, 11-diene synthase (ADS(3963)) from Artemisia annua L (2010), Bioinformation, 4, 421-429.
[Alam 2011] Alam, P.; Abdin, M.Z. Over-expression of HMG-CoA reductase and amorpha-4,11-diene synthase genes in Artemisia annua L. and its influence on artemisinin content (2011), Plant Cell Rep., 30, 1919-1928.
[Alejos-Gonzalez 2011] Alejos-Gonzalez, F.; Qu, G.; Zhou, L.L.; Saravitz, C.H.; Shurtleff, J.L.; Xie, D.Y. Characterization of development and artemisinin biosynthesis in self-pollinated Artemisia annua plants (2011), Planta, 234, 685-697.
[Pu 2013] Pu, G.; Ma, D.; Wang, H.; Ye, H.; Liu, B. Expression and localization of amorpha-4,11-diene synthase in Artemisia annua L. (2013), Plant Mol. Biol. Rep., 31, 32-37.
[Muangphrom 2016] Muangphrom, P.; Seki, H.; Suzuki, M.; Komori, A.; Nishiwaki, M.; Mikawa, R.; Fukushima, E.O.; Muranaka, T. Functional analysis of amorpha-4,11-diene synthase (ADS) homologs from non-artemisinin-producing artemisia species the discovery of novel koidzumiol and (+)-alpha-bisabolol synthases (2016), Plant Cell Physiol., 57, 1678-1688 .
[Chen 2017] Chen, X.; Zhang, C.; Zou, R.; Stephanopoulos, G.; Too, H.P. In vitro metabolic engineering of amorpha-4,11-diene biosynthesis at enhanced rate and specific yield of production (2017), ACS Synth. Biol., 6, 1691-1700 .
[Fang 2017] Fang, X.; Li, J.X.; Huang, J.Q.; Xiao, Y.L.; Zhang, P.; Chen, X.Y. Systematic identification of functional residues of Artemisia annua amorpha-4,11-diene synthase (2017), Biochem. J., 474, 2191-2202 .
[Li 2016] Li, Z.; Gao, R.; Hao, Q.; Zhao, H.; Cheng, L.; He, F.; Liu, L.; Liu, X.; Chou, W.K.; Zhu, H.; Cane, D.E. The T296V mutant of amorpha-4,11-diene synthase is defective in allylic diphosphate isomerization but retains the ability to cyclize the intermediate (3R)-nerolidyl diphosphate to amorpha-4,11-diene (2016), Biochemistry, 55, 6599-6604 .
[Catania 2018] Catania, T.M.; Branigan, C.A.; Stawniak, N.; Hodson, J.; Harvey, D.; Larson, T.R.; Czechowski, T.; Graham, I.A. Silencing amorpha-4,11-diene synthase genes in Artemisia annua leads to FPP accumulation (2018), Front. Plant Sci., 9, 547 .
[Eslami 2017] Eslami, H.; Mohtashami, S.K.; Basmanj, M.T.; Rahati, M.; Rahimi, H. An in-silico insight into the substrate binding characteristics of the active site of amorpha-4,11-diene synthase, a key enzyme in artemisinin biosynthesis (2017), J. Mol. Model., 23, 202 .
[Abdallah 2016] Abdallah, I.I.; Czepnik, M.; van Merkerk, R.; Quax, W.J. Insights into the three-dimensional structure of amorpha-4,11-diene synthase and probing of plasticity residues (2016), J. Nat. Prod., 79, 2455-2463 .
[Abdallah 2018] Abdallah, I.I.; van Merkerk, R.; Klumpenaar, E.; Quax, W.J. Catalysis of amorpha-4,11-diene synthase unraveled and improved by mutability landscape guided engineering (2018), Sci. Rep., 8, 9961 .